Target: TMEM35A
Organism: Homo sapiens
Identifier: Q53FP2
Protein name: Novel acetylcholine receptor chaperone

Regulation collected from pathway and interaction resources:
- E2F4 (Transcription factor E2F4) regulates transcription of TMEM35A [HTRIdb; PMID 17531812]

Intercellular roles and location: intracellular, transmembrane